Relations of Homo sapiens ZNF137P in Comparative Toxicogenomics Database, through Pathway Commons

ZNF137P is affected by Resveratrol [PMID 23557933]; acrylamide [PMID 32763439]; atrazine [PMID 22378314]; benzo[a]pyrene [PMID 32234424]; quercetin [PMID 21632981]; sodium arsenite [PMID 22714537, 34032870]; valproic acid [PMID 25979313, 28001369].